# Colforsin
KEGG drug group DG02877

Class:
  Cardiovascular agent
  DG01499  Adenylate cyclase activator
  Metabolizing enzyme substrate
  DG01633  CYP3A/CYP3A4 substrate

Members:
  D03584  Colforsin (USAN/INN)
  D01697  Colforsin daropate hydrochloride (JAN)
